UDP-N-acetyl-alpha-D-glucosamine biosynthesis in Shewanella baltica (strain OS155 / ATCC BAA-1091)

Class: Nucleotide-sugar biosynthesis

Sub-pathway: N-acetyl-alpha-D-glucosamine 1-phosphate from alpha-D-glucosamine 6-phosphate (route II)
Step 2 of 2: Bifunctional protein GlmU, gene glmU (Sbal_4364), UniProt A3DAR2, EC 2.7.7.23, 2.3.1.157
  alpha-D-glucosamine 1-phosphate + acetyl-CoA = N-acetyl-alpha-D-glucosamine 1-phosphate + CoA + H(+) [RHEA:13725]
  N-acetyl-alpha-D-glucosamine 1-phosphate + UTP + H(+) = UDP-N-acetyl-alpha-D-glucosamine + diphosphate [RHEA:13509]
  Cofactors: Mg(2+)
  Location: Cytoplasm
  Function: Catalyzes the last two sequential reactions in the de novo biosynthetic pathway for UDP-N-acetylglucosamine (UDP-GlcNAc). The C-terminal domain catalyzes the transfer of acetyl group from acetyl coenzyme A to glucosamine-1-phosphate (GlcN-1-P) to produce N-acetylglucosamine-1-phosphate (GlcNAc-1-P), which is converted into UDP-GlcNAc by the transfer of uridine 5-monophosphate (from uridine 5-triphosphate), a reaction catalyzed by the N-terminal domain.
  Evidence for the pathway: by sequence model

Sub-pathway: UDP-N-acetyl-alpha-D-glucosamine from N-acetyl-alpha-D-glucosamine 1-phosphate
Step 1 of 1: Bifunctional protein GlmU, gene glmU (Sbal_4364), UniProt A3DAR2, EC 2.7.7.23, 2.3.1.157
  alpha-D-glucosamine 1-phosphate + acetyl-CoA = N-acetyl-alpha-D-glucosamine 1-phosphate + CoA + H(+) [RHEA:13725]
  N-acetyl-alpha-D-glucosamine 1-phosphate + UTP + H(+) = UDP-N-acetyl-alpha-D-glucosamine + diphosphate [RHEA:13509]
  Cofactors: Mg(2+)
  Location: Cytoplasm
  Function: Catalyzes the last two sequential reactions in the de novo biosynthetic pathway for UDP-N-acetylglucosamine (UDP-GlcNAc). The C-terminal domain catalyzes the transfer of acetyl group from acetyl coenzyme A to glucosamine-1-phosphate (GlcN-1-P) to produce N-acetylglucosamine-1-phosphate (GlcNAc-1-P), which is converted into UDP-GlcNAc by the transfer of uridine 5-monophosphate (from uridine 5-triphosphate), a reaction catalyzed by the N-terminal domain.
  Evidence for the pathway: by sequence model
